Reaction: UDP + D-glucosyl-N-acylsphingosine = UDP-alpha-D-glucose + N-acylsphingosine
Not balanced or not checked.
Compounds:
- UDP (MNXM1102128; chebi:58223), C9H11N2O12P2, charge -3, SMILES O=C1C=CN([C@@H]2O[C@H](COP(=O)([O-])OP(=O)([O-])[O-])[C@@H](O)[C@H]2O)C(=O)N1
- D-glucosyl-N-acylsphingosine (MNXM728863; biggM:gluside_cho)
- UDP-alpha-D-glucose (MNXM1364019; chebi:58885), C15H22N2O17P2, charge -2, SMILES O=C1C=CN([C@@H]2O[C@H](COP(=O)([O-])OP(=O)([O-])O[C@H]3O[C@H](CO)[C@@H](O)[C@H](O)[C@H]3O)[C@@H](O)[C@H]2O)C(=O)N1
- N-acylsphingosine (MNXM726199; biggM:crm_cho), C19H36NO3*, charge 0, SMILES [*]C(=O)N[C@@H](CO)[C@H](O)/C=C/CCCCCCCCCCCCC

The same reaction in each source database:
- BiGG: H+ + UDP C9H11N2O12P2 + D-glucosyl-N-acylsphingosine = UDPglucose + N-acylsphingosine

Names: Ceramide glucosyltransferase; ceramide glucosyltransferase
EC numbers: 2.4.1.80 (ceramide glucosyltransferase)
Source identifiers: BiGG UGCG_cho, BiGG UGCGc
MetaNetX MNXR152263
